Data on one enzyme class from the literature (BRENDA)
Reaction: ATP + H2O + taurine-[taurine-binding protein][side 1] = ADP + phosphate + taurine[side 2] + [taurine-binding protein][side 1]

Eichhorn, E.; van der Ploeg, J.R.; Leisinger, T. Deletion analysis of the Escherichia coli taurine and alkanesulfonate transport systems (2000), J. Bacteriol., 182, 2687-2795.
Organisms: Escherichia coli
Natural substrates and products: ATP + H2O + taurine/out -> ADP + phosphate + taurine/in
Substrates and products: ATP + H2O + 1,3-dioxo-2-isoindolineethanesulfonate/out -> ADP + phosphate + 1,3-dioxo-2-isoindolineethanesulfonate/in; ATP + H2O + 2-(4-pyridyl)ethanesulfonate/out -> ADP + phosphate + 2-(4-pyridyl)ethanesulfonate/in; ATP + H2O + 3-aminopropanesulfonate/out -> ADP + phosphate + 3-aminopropanesulfonate/in; ATP + H2O + butanesulfonate/out -> ADP + phosphate + butanesulfonate/in; ATP + H2O + isethionate/out -> ADP + phosphate + isethionate/in; ATP + H2O + pentanesulfonate/out -> ADP + phosphate + 3-aminopropanesulfonate/in; ATP + H2O + PIPES/out -> ADP + phosphate + PIPES/in
Localisation: membrane (TauC, integral); membrane (TauB, membrane bound, cytoplasmatic side); periplasm (TauA)
Subunits: ABC transporter; components involved are the TauABC proteins
Cloning: in-frame deletion mutants

Van der Ploeg, J.R.; Cummings, N.J.; Leisinger, T.; Connerton, I.F. Bacillus subtilis genes for the utilization of sulfur from aliphatic sulfonates (1998), Microbiology, 144, 2555-2561.
Organisms: Bacillus subtilis
Substrates and products: ATP + H2O + butanesulfonate/out -> ADP + phosphate + butanesulfonate/in; ATP + H2O + ethanesulfonate/out -> ADP + phosphate + ethanesulfonate/in; ATP + H2O + hexanesulfonate/out -> ADP + phosphate + hexanesulfonate/in; ATP + H2O + isethionate/out -> ADP + phosphate + isethionate/in; ATP + H2O + methanesulfonate/out -> ADP + phosphate + methanesulfonate/in; ATP + H2O + MOPS/out -> ADP + phosphate + MOPS/in; ATP + H2O + sulfoacetate/out -> ADP + phosphate + sulfoacetate/in; ATP + H2O + taurine/out -> ADP + phosphate + taurine/in
Variants: disruption of ssuA and ssuC
Subunits: ABC transporter
Molecular weight: 28600 Da (ssuB protein, nucleotide sequence); 30200 Da (ssuC protein, nucleotide sequence); 36400 Da (ssuA protein, nucleotide sequence)

Van der Ploeg, J.R.; Weiss, M.A.; Saller, E.; Nashimoto, H.; Saito, N.; Kertesz, M.A.; Leisinger, T. Identification of sulfate starvation-regulated genes in Escherichia coli: a gene cluster involved in the utilization of taurine as a sulfur source (1996), J. Bacteriol., 178, 5438-5446.
Organisms: Escherichia coli
Substrates and products: ATP + H2O + taurine/out -> ADP + phosphate + taurine/in
Subunits: ABC transporter; components involved are the TauABC proteins
Molecular weight: 28300 Da (tauB protein, nucleotide sequence); 29900 Da (tauC protein, nucleotide sequence); 32000 Da (tauA protein, nucleotide sequence)

Enzyme: EC 7.6.2.7: ABC-type taurine transporter.
Class: Translocases > Catalysing the translocation of other compounds > Linked to the hydrolysis of a nucleoside triphosphate
Synonyms: taurine-transporting ATPase